Pathway figure: RSS modulate macrophage redox balance and inflammatory signaling: RSS, including H2S and its donors (NaHS, Na2S, GYY4137, SPRC), modulate macrophage activation through three interrelated axes
Paper: Reactive sulfur species as emerging immunomodulators: mechanistic insights and therapeutic prospects. Youbang Chen, et al. Front Immunol. 2026 Jan 28;17(NA). PMC12890625, F3
Candidate Homo sapiens genes, from OCR of the figure and alias matching: TLR4, NLRP3, MLKL, MT-CO2, SFN, KEAP1, PINK1

Caption: RSS modulate macrophage redox balance and inflammatory signaling: RSS, including H2S and its donors (NaHS, Na2S, GYY4137, SPRC), modulate macrophage activation through three interrelated axes. (Left) RSS–NF-κB axis: H2S suppresses NF-κB signaling via ERK–HO-1–CO pathway to reduce iNOS/NO production. In basal immune states, bamboo salt–derived H2S activates NF-κB to enhance TNF-α, IFN-γ, and IL-2 expression. In diabetic or metabolic inflammation, NaHS and Na2S inhibit NF-κB activation and NLRP3 inflammasome priming, and proinflammatory cytokine release through the TLR4 or PI3K/AMPK/PPARγ pathways. (Center) Keap1–Nrf2 axis: GYY4137 and sulforaphane (SFN) promote Keap1 persulfidation, thereby facilitating Nrf2 nuclear translocation and antioxidant gene expression through distinct mechanisms. (Right) Mitochondrial and redox regulation: NaHS and SPRC activate PINK1/Parkin-mediated mitophagy, and NAC indirectly scavenges ROS and inhibit cytokine release and NLRP3 activation. Collectively, these pathways restore redox homeostasis, promote M2 macrophage polarization, and facilitate inflammation resolution
